MNXR111629: R08048

Reaction: 2,4-dihydroxylamino-6-nitrotoluene = 2-Amino-5-hydroxyl-4-hydroxylamino-6-nitrotoluene
Mass and charge balanced.
Compounds:
- 2,4-dihydroxylamino-6-nitrotoluene (MNXM5440; chebi:19357), C7H9N3O4, charge 0, SMILES CC1=C([N+](=O)[O-])C=C(NO)C=C1NO
- 2-Amino-5-hydroxyl-4-hydroxylamino-6-nitrotoluene (MNXM9793; keggC:C16414), C7H9N3O4, charge 0, SMILES CC1=C([N+](=O)[O-])C(O)=C(NO)C=C1N

The same reaction in each source database:
- KEGG R08048: 2,4-Dihydroxylamino-6-nitrotoluene <=> 2-Amino-5-hydroxyl-4-hydroxylamino-6-nitrotoluene
- ModelSEED rxn07838 (R08048): 2,4-Dihydroxylamino-6-nitrotoluene = 4-Amino-6-hydroxylamino-3-methyl-2-nitrophenol
